Organism: Homo sapiens
Source: UniProt family, family

Members (4):
- ELAVL1, ELAVL2, ELAVL3, ELAVL4

Category: RRM elav